An enzyme class
Reactions measured:
- Phosphoenolpyruvate + H2O + D-Erythrose 4-phosphate <-> Phosphate + 2-Dehydro-3-deoxy-D-arabino-heptonate 7-phosphate
- Phosphate + 3-Deoxy-D-manno-octulosonate 8-phosphate <-> Phosphoenolpyruvate + H2O + D-Arabinose 5-phosphate
- Phosphoenolpyruvate + H2O + 2-Deoxy-D-ribose 5-phosphate <-> Phosphate + 3,5-Dideoxy-D-manno-octulosonate 8-phosphate
- Phosphoenolpyruvate + H2O + D-Ribose 5-phosphate <-> Phosphate + 3-Deoxy-D-altro-octulosonate 8-phosphate

EC 2.5.1.55, 3-deoxy-8-phosphooctulonate synthase (SABIO-RK enzyme)
Other names: phosphoenolpyruvate:D-arabinose-5-phosphate C-(1-carboxyvinyl)transferase (phosphate-hydrolysing, 2-carboxy-2-oxoethyl-forming); 2-dehydro-3-deoxy-D-octonate-8-phosphate D-arabinose-5-phosphate-lyase (pyruvate-phosphorylating); 2-dehydro-3-deoxy-phosphooctonate aldolase; 2-keto-3-deoxy-8-phosphooctonic synthetase; 3-deoxy-D-manno-octulosonate-8-phosphate synthase; 3-deoxy-D-mannooctulosonate-8-phosphate synthetase; 3-deoxyoctulosonic 8-phosphate synthetase; KDOP synthase; phospho-2-keto-3-deoxyoctonate aldolase
Class: Transferases > Transferring alkyl or aryl groups, other than methyl groups > Transferring alkyl or aryl groups, other than methyl groups